Glycerophospholipid metabolism in Coxiella burnetii (strain CbuG_Q212) (Coxiella burnetii (strain Q212))

Class: Membrane lipid metabolism

Member: Glycerol-3-phosphate dehydrogenase [NAD(P)+], gene gpsA (CbuG_0491), UniProt B6IYY5, EC 1.1.1.94
  dihydroxyacetone phosphate + NADH + H(+) => sn-glycerol 3-phosphate + NAD(+) [RHEA:11092]
  dihydroxyacetone phosphate + NADPH + H(+) => sn-glycerol 3-phosphate + NADP(+) [RHEA:11096]
  Location: Cytoplasm
  Function: Catalyzes the reduction of the glycolytic intermediate dihydroxyacetone phosphate (DHAP) to sn-glycerol 3-phosphate (G3P), the key precursor for phospholipid synthesis.
  Evidence for the pathway: by sequence model
